ModelSEED model template for mycobacteria

A template lists the reactions a draft metabolic model receives: conditional reactions when a genome encodes the functional roles of a complex, universal and spontaneous reactions always, gap-filling reactions only when needed for growth.

5408 conditional, 14063 gapfilling, 4 spontaneous, 2 universal reactions.

Biomass components: ATP -1 (energy); Biomass 1 (energy); D-fructose-6-phosphate -0.0709 (other); ribose-5-phosphate -0.8977 (other); D-Erythrose4-phosphate -0.8977 (other); Glyceraldehyde3-phosphate -0.129 (other); 3-Phosphoglycerate -1.496 (other); Phosphoenolpyruvate -0.5191 (other); Pyruvate -2.8328 (other); Acetyl-CoA -3.7478 (other); Oxaloacetate -1.7867 (other); 2-Oxoglutarate -1.0789 (other); D-glucose-6-phosphate -0.205 (other); NADPH -1.8225 (other); NAD -3.547 (other); CoA 3.7478 (other); Biomass 1 (other); NADP 1.8225 (other); NADH 3.547 (other); ATP -1 (energy); L-Alanine -0.40596 (protein); L-Cysteine -0.02261 (protein); L-Aspartate -0.12031 (protein); L-Glutamate -0.09001 (protein); L-Phenylalanine -0.0481 (protein); Glycine -0.33581 (protein); L-Histidine -0.04062 (protein); L-Isoleucine -0.08773 (protein); L-Lysine -0.03909 (protein); L-Leucine -0.20471 (protein); L-Histidine -0.03489 (protein); L-Asparagine -0.0477 (protein); L-Proline -0.13803 (protein); L-Glutamine -0.05812 (protein); L-Arginine -0.12042 (protein); L-Serine -0.1434 (protein); L-Threonine -0.13571 (protein); L-Valine -0.20583 (protein); L-Tryptophan -0.02012 (protein); L-Tyrosine -0.03176 (protein); AMP -0.13903 (rna); CMP -0.25095 (rna); GMP -0.24365 (rna); UMP -0.1316 (rna); dAMP -0.00349 (dna); dCMP -0.00666 (dna); dGMP -0.00666 (dna); dTMP -0.00365 (dna); Wax ester -0.000001 (cellwall); Triacylglycerol (16:0/18:1(11Z)/16:0) -0.000001 (lipid); TRHL -0.00797 (other); tetra-acyl trehalose -0.00118 (cellwall); penta-acyl trehalose -0.00125 (cellwall); sulfonated tetra-acyl trehalose -0.00114 (cellwall); Trehalose 6-phosphate -0.00649 (cellwall); trehalose 2 sulfate -0.00647 (other); D-Glucose -0.16315 (other); D-Mannose -0.09507 (other); D-Ribose -0.02172 (other); D-Galactose 1-phosphate -0.05547 (other); N-Acetyl-D-glucosamine1-phosphate -0.23018 (other); UDP-MurNAc -0.00279 (other); Undecaprenyl-diphospho-N-acetylmuramoyl-(N-acetylglucosamine)-L-alanyl-D-glutamyl-L-lysyl-D-alanyl-D-alanine -0.00101 (other); Undecaprenyl-diphospho-N-acetylmuramoyl-(N-acetylglucosamine)-L-alanyl-gamma-D-glutamyl-L-lysyl-D-alanyl-D-alanine -0.00101 (other); Undecaprenyl-diphospho-N-acetylmuramoyl--N-acetylglucosamine-L-ala-D-glu-meso-2-6-diaminopimeloyl-D-ala-D-ala -0.00099 (other); Undecaprenyl-diphospho-N-glycolylmuramoyl-(N-acetylglucosamine)-L-ala-D-glu-meso-2,6-diaminopimeloyl-D-ala-D-ala -0.00098 (other); Glycerol -0.02536 (other); peptidoglycan-subunit--for-Mycobacterium-tuberculosis-TB1 -0.01885 (other); peptidoglycan-subunit--for-Mycobacterium-tuberculosis-TB2 -0.01885 (other); arabinan-arabinofuranose-galactofuranosyl(30)-rhamanosyl-N-acetylglucosamyl-undecaprenyl diphosphate (M tb) -0.00073 (other); Poly(D-galactosamine) -0.0000001 (other); acyl phosphatidylinositol mannoside (tuberculosis) -0.00168 (other); acyl phosphatidylinositol mannoside di-mannose (tuberculosis) -0.00149 (other); acyl phosphatidylinositol mannoside tri-mannose (tuberculosis) -0.00134 (other); acyl phosphatidylinositol mannoside tetra-mannose (tuberculosis) -0.00121 (other); di-acyl phosphatidylinositol mannoside di-mannose (tuberculosis) -0.00127 (other); phosphatidylinositol mannoside (tuberculosis) -0.00208 (other); phosphatidylinositol mannoside di-mannose (tuberculosis) -0.00179 (other); phosphatidylinositol mannoside tri-mannose (tuberculosis) -0.00157 (other); phosphatidylinositol mannoside tetra-mannose (tuberculosis) -0.0014 (other); phosphatidylinositol mannoside penta-mannose (tuberculosis) -0.00127 (other); phosphatidylinositol mannoside hexa-mannose (tuberculosis) -0.00115 (other); phosphatidylethanolamine dihexadecanoyl -0.00406 (other); cardiolipin (dihexadecanoyl, dimethylstearoyl) -0.00586 (other); Myristic acid -0.01219 (other); Palmitate -0.23515 (other); hexadecenoate -0.01094 (other); ocdca -0.03484 (other); octadecenoate -0.00985 (other); 10-methylstearic acid -0.0958 (other); Arachidic acid -0.01568 (other); methyl behenic acid -0.00784 (other); hexacosanoate -0.05835 (other); 1,2-dihexadecanoyl-sn-glycerol 3-phosphate -0.00724 (other); 1-2-sn-glycerol-3-phosphate-C16-C19 -0.0068 (other); 1-2-sn-glycerol-3-phosphate-C19-C19 -0.00641 (other); Phosphatidylglycerol dihexadecanoyl -0.00649 (other); Phosphatidylglycerol (hexadecanoyl, methylstearoyl) -0.00613 (other); Phosphatidylglycerol (dimethylstearoyl, C19:0) -0.00581 (other); trehalose dimycolate (alpha mycolate+ketomycolate) -0.0000001 (other); trehalose dimycolate (alpha mycolate+methoxymycolate) -0.0000001 (other); mycolate (2 cyclopropanated rings) -0.011 (other); keto mycolate (2 cyclopropanated rings) -0.00334 (other); keto mycolate (1 cyclopropanated rings) -0.00329 (other); methoxy mycolate (1 cyclopropanated ring) -0.00337 (other); tetramycolyl hexaarabinoside (tdm1+tdm2+tre) (Mtb) -0.00111 (other); tetramycolyl hexaarabinoside (tdm1+tdm3+tre) (Mtb) -0.0011 (other); tetramycolyl hexaarabinoside (tdm1+tdm4+tre) (Mtb) -0.0011 (other); tetramycolyl hexaarabinoside (tdm2+tdm3+tre) (Mtb) -0.0011 (other); tetramycolyl hexaarabinoside (tdm2+tdm4+tre) (Mtb) -0.0011 (other); tetramycolyl hexaarabinoside (tdm3+tdm4+tre) (Mtb) -0.0011 (other); phenol palmitic acid -0.00645 (other); phenolic glycolipid (Mtb) -0.00118 (other); Mycobactin S -0.0014 (other); iron(III) chelated carboxymycobactin T (R=8 carbon, final carbon is carboxyl group) -0.0015 (other); phenol phthiocerol dimycocerosate (Mtb) -0.00027 (other); phenol phthiocerol dimycocerosate (Mtb) -0.00026 (other); ATP -1 (energy); Dihydrofolate -0.000001 (other); decaprenylphosphoryl-beta-D-arabinofuranose -0.000001 (other); decaprenylphosphoryl-beta-D-5-phosphoribose -0.000001 (other); FMN -0.000001 (other); D-Glucosamine phosphate -0.000001 (other); Hydroxymethylbilane -0.000001 (other); Menaquinol 8 -0.000001 (other); NAD -0.000001 (other); NADP -0.000001 (other); Heme -0.000001 (other); Quinolinate -0.000001 (other); Riboflavin -0.000001 (other); Bactoprenyl diphosphate -0.000001 (other); Tetrahydrofolate -0.000001 (other); Phosphopantetheine -0.000001 (other); Thiamin -0.000001 (other); L-Alanine -0.0040596 (other); L-Cysteine -0.0002261 (other); L-Aspartate -0.0012031 (other); L-Glutamate -0.0009001 (other); L-Phenylalanine -0.000481 (other); Glycine -0.0033581 (other); L-Histidine -0.0004062 (other); L-Isoleucine -0.0008773 (other); L-Lysine -0.0003909 (other); L-Leucine -0.0020471 (other); L-Histidine -0.0003489 (other); L-Asparagine -0.000477 (other); L-Proline -0.0013803 (other); L-Glutamine -0.0005812 (other); L-Arginine -0.0012042 (other); L-Serine -0.001434 (other); L-Threonine -0.0013571 (other); L-Valine -0.0020583 (other); L-Tryptophan -0.0002012 (other); L-Tyrosine -0.0003176 (other); AMP -0.13903 (other); CMP -0.25095 (other); GMP -0.24365 (other); UMP -0.1316 (other); dAMP -0.0000349 (other); dCMP -0.0000666 (other); dGMP -0.0000666 (other); dTMP -0.0000365 (other); Wax ester -0.000000001 (other); Triacylglycerol (16:0/18:1(11Z)/16:0) -0.01 (other); TRHL -0.00000797 (other); tetra-acyl trehalose -0.00000118 (other); penta-acyl trehalose -0.00000125 (other); sulfonated tetra-acyl trehalose -0.00000114 (other); Trehalose 6-phosphate -0.00000649 (other); trehalose 2 sulfate -0.00000647 (other); D-Glucose -0.00016315 (other); D-Mannose -0.00009507 (other); D-Ribose -0.00002172 (other); D-Galactose 1-phosphate -0.00005547 (other); N-Acetyl-D-glucosamine1-phosphate -0.00023018 (other); UDP-MurNAc -0.00000279 (other); Undecaprenyl-diphospho-N-acetylmuramoyl-(N-acetylglucosamine)-L-alanyl-D-glutamyl-L-lysyl-D-alanyl-D-alanine -0.00000101 (other); Undecaprenyl-diphospho-N-acetylmuramoyl-(N-acetylglucosamine)-L-alanyl-gamma-D-glutamyl-L-lysyl-D-alanyl-D-alanine -0.00000101 (other); Undecaprenyl-diphospho-N-acetylmuramoyl--N-acetylglucosamine-L-ala-D-glu-meso-2-6-diaminopimeloyl-D-ala-D-ala -0.00000099 (other); Undecaprenyl-diphospho-N-glycolylmuramoyl-(N-acetylglucosamine)-L-ala-D-glu-meso-2,6-diaminopimeloyl-D-ala-D-ala -0.00000098 (other); Glycerol -0.00002536 (other); peptidoglycan-subunit--for-Mycobacterium-tuberculosis-TB1 -0.00001885 (other); peptidoglycan-subunit--for-Mycobacterium-tuberculosis-TB2 -0.00001885 (other); arabinan-arabinofuranose-galactofuranosyl(30)-rhamanosyl-N-acetylglucosamyl-undecaprenyl diphosphate (M tb) -0.00000073 (other); Poly(D-galactosamine) -0.0000001 (other); acyl phosphatidylinositol mannoside (tuberculosis) -0.00000168 (other); acyl phosphatidylinositol mannoside di-mannose (tuberculosis) -0.00000149 (other); acyl phosphatidylinositol mannoside tri-mannose (tuberculosis) -0.00000134 (other); acyl phosphatidylinositol mannoside tetra-mannose (tuberculosis) -0.00000121 (other); di-acyl phosphatidylinositol mannoside di-mannose (tuberculosis) -0.00000127 (other); phosphatidylinositol mannoside (tuberculosis) -0.00000208 (other); phosphatidylinositol mannoside di-mannose (tuberculosis) -0.00000179 (other); phosphatidylinositol mannoside tri-mannose (tuberculosis) -0.00000157 (other); phosphatidylinositol mannoside tetra-mannose (tuberculosis) -0.0000014 (other); phosphatidylinositol mannoside penta-mannose (tuberculosis) -0.00000127 (other); phosphatidylinositol mannoside hexa-mannose (tuberculosis) -0.00000115 (other); phosphatidylethanolamine dihexadecanoyl -0.00000406 (other); cardiolipin (dihexadecanoyl, dimethylstearoyl) -0.00000586 (other); Myristic acid -0.00001219 (other); Palmitate -0.00023515 (other); hexadecenoate -0.00001094 (other); ocdca -0.00003484 (other); octadecenoate -0.00000985 (other); 10-methylstearic acid -0.0000958 (other); Arachidic acid -0.00001568 (other); methyl behenic acid -0.00000784 (other); hexacosanoate -0.00005835 (other); 1,2-dihexadecanoyl-sn-glycerol 3-phosphate -0.00000724 (other); 1-2-sn-glycerol-3-phosphate-C16-C19 -0.0000068 (other); 1-2-sn-glycerol-3-phosphate-C19-C19 -0.00000641 (other); Phosphatidylglycerol dihexadecanoyl -0.00000649 (other); Phosphatidylglycerol (hexadecanoyl, methylstearoyl) -0.00000613 (other); Phosphatidylglycerol (dimethylstearoyl, C19:0) -0.00000581 (other); trehalose dimycolate (alpha mycolate+ketomycolate) -0.0000001 (other); trehalose dimycolate (alpha mycolate+methoxymycolate) -0.0000001 (other); mycolate (2 cyclopropanated rings) -0.000011 (other); keto mycolate (2 cyclopropanated rings) -0.00000334 (other); keto mycolate (1 cyclopropanated rings) -0.00000329 (other); methoxy mycolate (1 cyclopropanated ring) -0.00000337 (other); tetramycolyl hexaarabinoside (tdm1+tdm2+tre) (Mtb) -0.00000111 (other); tetramycolyl hexaarabinoside (tdm1+tdm3+tre) (Mtb) -0.0000011 (other); tetramycolyl hexaarabinoside (tdm1+tdm4+tre) (Mtb) -0.0000011 (other); tetramycolyl hexaarabinoside (tdm2+tdm3+tre) (Mtb) -0.0000011 (other); tetramycolyl hexaarabinoside (tdm2+tdm4+tre) (Mtb) -0.0000011 (other); tetramycolyl hexaarabinoside (tdm3+tdm4+tre) (Mtb) -0.0000011 (other); phenol palmitic acid -0.00000645 (other); phenolic glycolipid (Mtb) -0.00000118 (other); Mycobactin S -0.0000014 (other); iron(III) chelated carboxymycobactin T (R=8 carbon, final carbon is carboxyl group) -0.0000015 (other); phenol phthiocerol dimycocerosate (Mtb) -0.00000027 (other); ATP -1 (energy); Dihydrofolate -0.000000001 (other); decaprenylphosphoryl-beta-D-arabinofuranose -0.000000001 (other); decaprenylphosphoryl-beta-D-5-phosphoribose -0.000000001 (other); FMN -0.000000001 (other); D-Glucosamine phosphate -0.000000001 (other); Hydroxymethylbilane -0.000000001 (other); Menaquinol 8 -0.000000001 (other); NAD -0.000000001 (other); NADP -0.000000001 (other); Heme -0.000000001 (other); Quinolinate -0.000000001 (other); Riboflavin -0.000000001 (other); Bactoprenyl diphosphate -0.000000001 (other); Tetrahydrofolate -0.000000001 (other); Phosphopantetheine -0.000000001 (other); Thiamin -0.000000001 (other)

Reactions by pathway: Acridone alkaloid biosynthesis (3); Aflatoxin biosynthesis (6); Alanine, aspartate and glutamate metabolism (30); Amino Acids and Derivatives (36); Amino sugar and nucleotide sugar metabolism (143); Aminoacyl-tRNA biosynthesis (18); Aminobenzoate degradation (66); Anthocyanin biosynthesis (15); Arachidonic acid metabolism (42); Arginine and proline metabolism (101); Ascorbate and aldarate metabolism (46); Atrazine degradation (21); Benzoate degradation (55); Benzoxazinoid biosynthesis (7); Betalain biosynthesis (10); Biosynthesis of 12-, 14- and 16-membered macrolides (29); Biosynthesis of ansamycins (16); Biosynthesis of siderophore group nonribosomal peptides (4); Biosynthesis of type II polyketide backbone (13); Biosynthesis of type II polyketide products (50); Biosynthesis of unsaturated fatty acids (30); Biosynthesis of vancomycin group antibiotics (7); Biotin metabolism (13); Bisphenol degradation (14); Brassinosteroid biosynthesis (11); Butanoate metabolism (44); Butirosin and neomycin biosynthesis (23); C5-Branched dibasic acid metabolism (20); Caffeine metabolism (27); Caprolactam degradation (20); Carbohydrates (122); Carbon fixation in photosynthetic organisms (14); Carbon fixation pathways in prokaryotes (11); Carotenoid biosynthesis (51); Cell Wall and Capsule (54); Chloroalkane and chloroalkene degradation (34); Chlorocyclohexane and chlorobenzene degradation (70); Citrate cycle (TCA cycle) (13); Clavulanic acid biosynthesis (7); Clustering-based subsystems (64); Cofactors, Vitamins, Prosthetic Groups, Pigments (23); Cutin, suberine and wax biosynthesis (27); Cyanoamino acid metabolism (38); Cysteine and methionine metabolism (61); D-Alanine metabolism (4); D-Arginine and D-ornithine metabolism (10); D-Glutamine and D-glutamate metabolism (7); DDT degradation (12); Dioxin degradation (20); Diterpenoid biosynthesis (22); Dormancy and Sporulation (1); Drug metabolism - cytochrome P450 (39); Drug metabolism - other enzymes (35); Ether lipid metabolism (26); Ethylbenzene degradation (10); Experimental Subsystems (219); Fatty Acids, Lipids, and Isoprenoids (129); Fatty acid biosynthesis (49); Fatty acid degradation (32); Fatty acid elongation (14); Flavone and flavonol biosynthesis (16); Flavonoid biosynthesis (15); Fluorobenzoate degradation (30); Folate biosynthesis (29); Fructose and mannose metabolism (63); Furfural degradation (9); Galactose metabolism (68); Geraniol degradation (10); Glucosinolate biosynthesis (25); Glutathione metabolism (36); Glycerolipid metabolism (20); Glycerophospholipid metabolism (57); Glycine, serine and threonine metabolism (61); Glycolysis / Gluconeogenesis (29); Glycosaminoglycan degradation (5); Glycosphingolipid biosynthesis - ganglio series (16); Glycosphingolipid biosynthesis - globo series (2); Glycosphingolipid biosynthesis - lacto and neolacto series (9); Glycosylphosphatidylinositol(GPI)-anchor biosynthesis (2); Glyoxylate and dicarboxylate metabolism (75); Histidine metabolism (36); Indole alkaloid biosynthesis (13); Inositol phosphate metabolism (48); Insect hormone biosynthesis (9); Isoflavonoid biosynthesis (14); Isoquinoline alkaloid biosynthesis (25); Limonene and pinene degradation (13); Linoleic acid metabolism (14); Lipoic acid metabolism (4); Lipopolysaccharide biosynthesis (25); Lysine biosynthesis (23); Lysine degradation (46); Membrane Transport (45); Metabolism of Aromatic Compounds (2); Metabolism of xenobiotics by cytochrome P450 (96); Methane metabolism (69); Miscellaneous (1); Monoterpenoid biosynthesis (10); Motility and Chemotaxis (1); N-Glycan biosynthesis (5); Naphthalene degradation (43); Nicotinate and nicotinamide metabolism (66); Nitrogen Metabolism (10); Nitrogen metabolism (26); Nitrotoluene degradation (30); Novobiocin biosynthesis (12); Nucleosides and Nucleotides (9); One carbon pool by folate (22); Other (3); Other reactions (11456); Pantothenate and CoA biosynthesis (24); Penicillin and cephalosporin biosynthesis (13); Pentose and glucuronate interconversions (98); Pentose phosphate pathway (37); Peptidoglycan biosynthesis (15); Phenylalanine metabolism (49); Phenylalanine, tyrosine and tryptophan biosynthesis (41); Phenylpropanoid biosynthesis (21); Phosphonate and phosphinate metabolism (31); Phosphorus Metabolism (4); Polycyclic aromatic hydrocarbon degradation (87); Polyketide sugar unit biosynthesis (29); Porphyrin and chlorophyll metabolism (71); Primary bile acid biosynthesis (44); Propanoate metabolism (47); Protein Metabolism (1); Purine metabolism (142); Puromycin biosynthesis (7); Pyrimidine metabolism (117); Pyruvate metabolism (58); Regulation and Cell signaling (1); Respiration (16); Retinol metabolism (24); Riboflavin metabolism (20); Selenocompound metabolism (19); Sesquiterpenoid and triterpenoid biosynthesis (34); Sphingolipid metabolism (42); Starch and sucrose metabolism (71); Steroid biosynthesis (34); Steroid degradation (13); Steroid hormone biosynthesis (95); Stilbenoid, diarylheptanoid and gingerol biosynthesis (6); Streptomycin biosynthesis (16); Stress Response (54); Styrene degradation (13); Sulfur Metabolism (19); Sulfur metabolism (29); Taurine and hypotaurine metabolism (13); Terpenoid backbone biosynthesis (45); Tetracycline biosynthesis (16); Thiamine metabolism (20); Toluene degradation (36); Transport (2590); Tropane, piperidine and pyridine alkaloid biosynthesis (28); Tryptophan metabolism (82); Tyrosine metabolism (61); Ubiquinone and other terpenoid-quinone biosynthesis (54); Valine, leucine and isoleucine biosynthesis (20); Valine, leucine and isoleucine degradation (37); Various types of N-glycan biosynthesis (1); Virulence (22); Vitamin B6 metabolism (39); Xylene degradation (34); Zeatin biosynthesis (9); alpha-Linolenic acid metabolism (22); beta-Alanine metabolism (15)